A human signalling or metabolic network element (an asterisk marks a variant)

Definition
NH3 -- CPS1 >> OTC*

Steps
1) NH3 (Ammonia) is processed by CPS1.
2) The mutant OTC* fails to act on the product of CPS1.

Variants
* 5009v1 (OTC*)  OTC deficiency

Metabolites
* Ammonia (C00014)

Genes
* CPS1; carbamoyl-phosphate synthase 1 (GeneID 1373)
* OTC; ornithine carbamoyltransferase (GeneID 5009)

This network is OTC deficiency in urea cycle.
KEGG network element N00597, Homo sapiens
Type: Variant

Network maps
* Urea cycle (nt06010)

Diseases
* Primary hyperammonemic disorders (Urea cycle disorders) (H01398)
* Ornithine transcarbamylase deficiency (H00187)

References
* Azevedo L et al. Mutational spectrum and linkage disequilibrium patterns at the ornithine transcarbamylase gene (OTC). Ann Hum Genet 70:797-801 (2006) PMID:17044854
